Organism: Homo sapiens
Category: Metabolite Pathway / Drug Action

Summary:
Oxymorphone (also known as Numorphan) is analgesic that can bind to mu-type opioid receptor to activate associated G-protein in the sensory neurons of central nervous system (CNS), which will reduce the level of intracellular cAMP by inhibiting adenylate cyclase. The binding of oxymorphone will eventually lead to reduced pain because of decreased nerve conduction and release of neurotransmitter. Hyperpolarization of neuron is caused by inactivation of calcium channels and activation of potassium channels via facilitated by G-protein.

Reactions:
1. Transport: Potassium [Cytoplasm] => Potassium [Extracellular Space]; transporter: Nicotinic Acetylcholine Receptor (CHRNB2, CHRNA4), Voltage Gated Potassium Channel (KCND2, KCNIP2)
2. Transport: Sodium [Extracellular Space] => Sodium [Cytoplasm]; transporter: Sodium channel (SCN10A, SCN1B), Nicotinic Acetylcholine Receptor (CHRNB2, CHRNA4)
3. Transport: Calcium [Extracellular Space] => Calcium [Cytoplasm]; transporter: L type Calcium channel (CACNA2D2, CACNB1, CACNA1A), Nicotinic Acetylcholine Receptor (CHRNB2, CHRNA4), Glutamate receptor ionotropic (GRIN3A, GRIN2A, GRIN1)
4. Transport: Norepinephrine => Norepinephrine [Extracellular Space]
5. Transport: Sodium [Extracellular Space] + Norepinephrine [Extracellular Space] => Norepinephrine + Sodium; transporter: Sodium-dependent noradrenaline transporter (SLC6A2)
6. Transport: Serotonin => Serotonin [Extracellular Space]
7. Transport: Sodium [Extracellular Space] + Serotonin [Extracellular Space] => Serotonin + Sodium; transporter: Sodium-dependent serotonin transporter (SLC6A4)
8. Transport: Sodium [Extracellular Space] + Dopamine [Extracellular Space] => Dopamine + Sodium; transporter: Sodium-dependent dopamine transporter (SLC6A3)
9. Transport: Dopamine => Dopamine [Extracellular Space]
10. Adenosine triphosphate [Neuron, Cytoplasm] + Water [Neuron, Cytoplasm] + 3 Sodium [Neuron, Cytoplasm] + 2 Potassium [Neuron, Extracellular Space] => Adenosine diphosphate [Neuron, Cytoplasm] + Phosphate [Neuron, Cytoplasm] + 3 Sodium [Neuron, Extracellular Space] + 2 Potassium [Neuron, Cytoplasm]; catalyst: Sodium/potassium ATPase (ATP1A3, ATP1A2, FXYD2, ATP1B3, ATP1A4, ATP1B2, ATP1B1, ATP1A1) in Cell Membrane; EC 3.6.3.9
11. Pro-opiomelanocortin (POMC) => Beta-endorphin (POMC); catalyst: Neuroendocrine convertase 2 (PCSK2); EC 3.4.21.94
12. Transport: Beta-endorphin (POMC) => Beta-endorphin (POMC) [Extracellular Space]

Regulation:
Activation (+): Norepinephrine activation of Alpha-1A adrenergic receptor; Alpha-1A adrenergic receptor (ADRA1A) [Cell Membrane]; Norepinephrine [Extracellular Space]
Activation (+): Dopamine activation of dopamine receptor; Dopamine [Extracellular Space]; D(1A) dopamine receptor (DRD1) [Cell Membrane]
Activation (+): Oxymorphone; Oxymorphone inhibition of Mu-type opioid receptor; Mu-type opioid receptor (OPRM1) [Cell Membrane]
Activation (+): Beta-Endorphin activation of Mu-Type Receptor; Beta-endorphin (POMC) [Extracellular Space]; Mu-type opioid receptor (OPRM1) [Cell Membrane]
Activation (+): Serotonin activate of 5-hydroxytryptamine receptor 1A; 5-hydroxytryptamine receptor 1A (HTR1A) [Cell Membrane]; Serotonin [Extracellular Space]

Linked pathways:
Oxymorphone inhibition of Mu-type opioid receptor; Beta-Endorphin activation of Mu-Type Receptor; Serotonin activate of 5-hydroxytryptamine receptor 1A; Norepinephrine activation of Alpha-1A adrenergic receptor; Dopamine activation of dopamine receptor

Proteins:
Sodium/potassium-transporting ATPase subunit alpha-3 (ATP1A3, P13637); Alpha-1A adrenergic receptor (ADRA1A, P35348); Glutamate [NMDA] receptor subunit 3A (GRIN3A, Q8TCU5); Sodium channel subunit beta-1 (SCN1B, Q07699); ATPase, (Na+)/K+ transporting, beta 4 polypeptide (B7ZKV8); Beta-endorphin (POMC, P01203); Sodium channel protein type 10 subunit alpha (SCN10A, Q9Y5Y9); Sodium/potassium-transporting ATPase subunit gamma (FXYD2, P54710); Sodium/potassium-transporting ATPase subunit beta-3 (ATP1B3, P54709); Sodium-dependent noradrenaline transporter (SLC6A2, P23975); Neuroendocrine convertase 2 (PCSK2, P16519); Neuronal acetylcholine receptor subunit alpha-4 (CHRNA4, P43681); Pro-opiomelanocortin (POMC, P01189); D(1A) dopamine receptor (DRD1, P21728); Neuronal acetylcholine receptor subunit beta-2 (CHRNB2, P17787); Sodium-dependent serotonin transporter (SLC6A4, P31645); Sodium/potassium-transporting ATPase subunit beta-1 (ATP1B1, P05026); Sodium/potassium-transporting ATPase subunit beta-2 (ATP1B2, P14415); Sodium/potassium-transporting ATPase subunit alpha-4 (ATP1A4, Q13733); Sodium/potassium-transporting ATPase subunit alpha-1 (ATP1A1, P05023); Voltage-dependent calcium channel subunit alpha-2/delta-2 (CACNA2D2, Q9NY47); Sodium-dependent dopamine transporter (SLC6A3, Q01959); Voltage-dependent P/Q-type calcium channel subunit alpha-1A (CACNA1A, O00555); Mu-type opioid receptor (OPRM1, P35372); Glutamate [NMDA] receptor subunit zeta-1 (GRIN1, Q05586); 5-hydroxytryptamine receptor 1A (HTR1A, P08908); Voltage-dependent L-type calcium channel subunit beta-1 (CACNB1, Q02641); Kv channel-interacting protein 2 (KCNIP2, Q9NS61); Glutamate [NMDA] receptor subunit epsilon-1 (GRIN2A, Q12879); Potassium voltage-gated channel subfamily D member 2 (KCND2, Q9NZV8); Sodium/potassium-transporting ATPase subunit alpha-2 (ATP1A2, P50993)

Metabolites:
Adenosine diphosphate; Adenosine triphosphate; Calcium; Dopamine; Norepinephrine; Oxymorphone; Phosphate; Potassium; Serotonin; Sodium; Water

References:
PMID 16317569, PMID 18443637, PMID 7905839, PMID 7957926, PMID 7891175, PMID 11176968, PMID 10049321, PMID 8898206, PMID 1385409, PMID 1309651, PMID 7916667, PMID 9880589, PMID 10766861, PMID 10762351, PMID 9839820, PMID 16641997, PMID 21248752, PMID 7851891

Pathway: Oxymorphone Action Pathway (SMP0000412, PW000418)